Various types of N-glycan biosynthesis in Kluyveromyces marxianus
Subsystem of Kluyveromyces_marxianus-GEM, a genome-scale metabolic model of Kluyveromyces marxianus. It holds 2 reactions and 3 genes.

reaction | equation | compartment | EC | gene rule | PMID
alpha 1,2-mannosyloligosaccharide alpha-D-mannohydrolase | G00011 + H2O <-> D-mannose + G10694 | cytoplasm | 3.2.1.113 | MNS1 | -
G10614[c]+G10694[c]<=>G01813[c]+G10620[c] | G10614 + G10694 <-> G01813 + G10620 | cytoplasm | 2.4.1.232 | HOC1 or OCH1 | -

Genes: HOC1, OCH1, MNS1